microRNA: hsa-miR-663b
Species: Homo sapiens
Database: DIANA-TarBase

Experimentally supported targets (5):
- BCL2L13 (BCL2 like 13)
- CDC42EP3 (CDC42 effector protein 3)
- CYBB (cytochrome b-245 beta chain)
- TBC1D16 (TBC1 domain family member 16)
- ZBTB4 (zinc finger and BTB domain containing 4)
